Serendipitous pathway discovered by Kim et al
Analysis of metabolic network disruption in engineered microbial hosts due to enzyme promiscuity. Vladimir Porokhin, et al. Metab Eng Commun. 2021 Jun;12:e00170. PMC8039717, F2

Serendipitous pathway discovered by Kim et al. that bypasses the deletion of an intermediate gene pdxB in the native PLP pathway by siphoning off material from the serine biosynthesis pathway. Circles highlight reaction steps that were predicted – or not predicted – by PROXIMAL. Pathway layout for the drawing was adapted from the authors’ original paper.
